Reaction: (1R)-Glutathionyl-(2R)-hydroxy-1,2-dihydronaphthalene <-> (1R)-N-Acetyl-L-cysteinyl-(2R)-hydroxy-1,2-dihydronaphthalene (SABIO-RK)